# HSPA9
Organism: Homo sapiens

Complexes listed under this subunit:
- HSPA9 x2 [PDB; PDB:6nhk, PDB:3n8e]
- HSPA9-GRPEL2 complex: HSPA9, GRPEL2 [CORUM; PMID 28848044]
- HSPA9-GRPEL1-GRPEL2 complex: HSPA9, GRPEL2, GRPEL1 [CORUM; PMID 28848044]
- HSPA9-GRPEL1 complex: HSPA9, GRPEL1 x2 [CORUM, PDB; PMID 28848044; PDB:9bls, PDB:9blu, PDB:9blt]